Alpha 6 beta 4 signaling
Homo sapiens pathway, WikiPathways WP244
Classified as: integrin mediated signaling pathway; signaling pathway

The integrin alpha6beta4 was discovered in the late 1980s by two different groups and was called either alphaEbeta4 or Ic-Ic binding protein (Ic-IcBP) (1,2). The alpha6beta4 integrin is a component of Hemidesmosomes (HDs) (3, 4,5). Increased expression of alphaEbeta4 and changes in its distribution is found to be correlated with increased aggressiveness of tumors and poor prognosis (6, 7). Although integrin alpha6beta4, can interact with different laminin isoforms, its preferred ligand in the epidermal BM is laminin-5 (8, 9). The beta4 integrin is a large protein and has a cytoplasmic domain of more than 1000 amino acids (10, 11). This domain contains a Na-Ca exchanger (CalX) motif followed by two pairs of type III fibronectin (FNIII) domains separated by a connecting segment (CS). It is found to associate with the intermediate filament system through plectin and BP230, which are components of hemidesmosomes (12,13,14). Interaction of intgrin beta4 with components of hemidesmosomes including plectin, BP230 and BP180 is found to be important in signaling events associated with cell growth, survival, and migration under physiological and pathological conditions.

Studies have shown that beta4 can regulate keratinocyte migration both positively and negatively (15,16,17,18). It is also found to regulate cell survival in keratinocytes in cell culture systems under stress in a PI3K/Akt pathway dependent manner (19,18). However, alpha6beta4 was not found to have any effect on keratinocyte survival in vivo (20, 18, 16). Apart from its effects on keratinocytes, evidence suggests that integrin alpha6beta4 is important in cancer cell invasion (21,22,23,24) and survival (25,26,27,28,16,29). The cancer cell invasion is regulated through a IRS/PI3K dependent process while the effect on carcinoma cell survival in a PI3K/Akt and dependent manner. Activation of the transcription factors NFkappaB and NF-IL6 in a p38Mapk dependent pathway and subsequent activation of IL6 gene expression was shown to be mechanism of alpha6beta4 induced survival of thymocytes and proliferation of thymic epithelial cells (27,30). Integrin alpha6beta4 is also known activate the Ras/Raf/MEK/ERK cascade which is found to be involved in the regulation of cell cycle (31,32,33,34).
NetPath (http://www.netpath.org) is a collaborative project between PandeyLab at Johns Hopkins University (http://pandeylab.igm.jhmi.edu) and the Institute of Bioinformatics (http://www.ibioinformatics.org).  If you use this pathway, please cite the NetPath website until the pathway is published.

How the pathway is wired (the order is not curated; it follows the arrows of the diagram):
1. ITGB4 leads to PTK2 + PTPN11 + SHC1 + Deubiquitination + Ubiquitination + Sumoylation + Transport + Dephosphorylation + Acetylation + Phosphorylation + Deacetylation + Desumoylation + Methylation + Inhibition + Protein-protein interaction + PM (this step inhibits Inhibition; this step -> Positive regulation of gene expression (transcription/translation); this step -> Positive regulation of gene expression (transcription/translation); Activation of alpha6 beta 4 integrin leads to the interaction of FAK with β4 integrin subunit in HUVECs cells.)
2. ITGB4 leads to RAC1 + RHOA + IRS1 (dashed line)
3. PTK2 leads to GRB2
4. GRB2 leads to SOS1
5. SOS1 leads to HRAS {GTP} (dashed line; Alpha 6 beta 4 ligation induces the activation of H-ras)
6. HRAS {GTP} leads to MAPK1 (dashed line; Alpha 6 beta 4 ligation induces the activation of ERK1/2)
7. RAC1 leads to Cofilin (dashed line)
8. Cofilin leads to Regulation of (dashed line)
9. PTPN11 leads to SRC {P} (dashed line)
10. SRC {P} leads to PTK2 (Alpha 6 beta 4 integrin induces the association and recruitment of src to the FAK involved focal adhesion complex.; SRC phosphorylates PTK2 at the Tyr925 site in B16-F10 cells.)
11. SRC {P} leads to GAB1 {P} (dashed line)
12. SRC {P} leads to MAPK14 (dashed line)
13. SHC1 leads to GRB2 (SHC1 interacts with GRB2 in primary human keratinocytes and A431 cells.)
14. RHOA leads to Regulation of (dashed line)
15. PRKCD leads to ITGB4 (with PRKCA)
16. IRS2 leads to PIK3R1 (PIK3R1 interacts with IRS1 in MDA-MB-435 cells.; PIK3R1 interacts with IRS2 in MDA-MB-435 cells. IRS proteins contain several PI3K binding sites, and involved in the activation of PI3K.)
17. PIK3R2 leads to AKT1 {P} (dashed line; PIK3R1 phosphorylates AKT1 upon stimulation of beta4 integrin receptor in A431 cells.)
18. AKT1 {P} leads to MTOR (dashed line)
19. MTOR leads to EIF4EBP1

Members (33): ITGB4, MAPK14, PTK2, MTOR, MAPK1, IRS2, ITGA6, PRKCD, MAPK3, GAB1, LAMA2, LAMB1, AKT1, EIF4EBP1, LAMA5, LAMC1, PTPN11, LAMC2, PIK3R2, LAMA3, SOS1, LAMB2, IRS1, GRB2, RHOA, RAC1, LAMA1, SHC1, LAMB3, PIK3R1, SRC, HRAS, PRKCA

Diagram labels: LEGEND; Label; Protein; mRNA; Enzyme complex; Protein - protein dissociation; Leads to through unknown mechanism; Negative regulation of gene expression; Auto catalysis; Demethylation; Palmitoylation; Proteolytic cleavage; Induced catalysis; Induced activation; Small molecule; Molecule; Translocation; Plasma membrane; Cytoplasm; Extracellular; Endosome; Endoplasmic reticulum; Golgi apparatus; Mitochondrion; Nucleus
Notes on components:
- ITGA6: ITGB4 interacts with ITGA6 in PA-JEB keratinocytes, 804G cells,MDA-MB-435 cells and HUVECs.
References:
- Kandasamy K et al. (2010) NetPath: a public resource of curated signal transduction pathways. Genome Biol. PMID 20067622